# 1-O,6-O-Digalloyl-beta-D-glucose
KEGG compound C04101

[Properties]
Formula: C20H20O14
Exact mass: 484.0853
Mol weight: 484.36

[Reactions]
2 1-O-Galloyl-beta-D-glucose <=> D-Glucose + 1-O,6-O-Digalloyl-beta-D-glucose (R00049, EC 2.3.1.90)

[Cross-references]
PubChem: 6792
ChEBI: 15723
NIKKAJI: J417.532H
